Acenaphthenequinone
KEGG compound C02807
Also called: Acenaphthoquinone; 1,2-Diketoacenaphthene

## Properties
* Formula: C12H6O2
* Exact mass: 182.0368
* Mol weight: 182.17

## Reactions
* (+/-)-trans-Acenaphthene-1,2-diol + 2 NADP+ <=> Acenaphthenequinone + 2 NADPH + 2 H+ (R04059, EC 1.10.1.1)

## Cross-references
* CAS: 82-86-0
* PubChem: 5757
* PDB-CCD: ANQ[PDBj]
* NIKKAJI: J192.605E
